colibactin biosynthesis

Organisms with evidence: Trichormus variabilis, Escherichia coli IHE3034, Vibrio anguillarum serovar O1, Pseudomonas aeruginosa, Bacillus subtilis, Kitasatospora phosalacinea
Source: MetaCyc
The source copy stores no step order; order and directions below are inferred from shared metabolites.

Identifier: PWY-8117
Pathway class: Polyketide Biosynthesis; Toxin Biosynthesis
Expected taxonomic range: Escherichia coli

Reactions in order:
1. L-serine + ATP + H+ => (L-seryl)adenylate + diphosphate (ENTF-RXN)
   enzyme: serine adenylyltransferase, gene not recorded (protein mycosporine glycine seryltransferase)
   enzyme: serine adenylyltransferase [Trichormus variabilis], encoded by Ava_3855
2. a holo-[L-seryl-carrier protein ClbE] + (L-seryl)adenylate => L-seryl-[L-seryl-carrier protein ClbE] + AMP + H+ (RXN-23364)
   no enzyme is linked to this step in the database
   follows step 5
3. L-seryl-[L-seryl-carrier protein ClbE] + NAD+ => L-3-oxoalanyl-[L-seryl-carrier protein ClbE] + NADH + H+ (RXN-21123)
   enzyme: L-seryl-[peptidyl-carrier protein] 3-dehydrogenase [Escherichia coli IHE3034], encoded by clbD (Q0P7J4)
4. L-3-oxoalanyl-[L-seryl-carrier protein ClbE] + H2O + FAD => aminomalonyl-[L-seryl-carrier protein ClbE] + FADH2 (RXN-21124)
   enzyme: 3-oxo-L-alanyl 3-hydroxylase [Escherichia coli IHE3034], encoded by clbF (Q0P7J6)
5. aminomalonyl-[L-seryl-carrier protein ClbE] + a [ClbG aminomalonyltransferase]-L-serine => [ClbG aminomalonyltransferase]-aminomalonyl-L-serine + a holo-[L-seryl-carrier protein ClbE] (RXN-21151)
   enzyme: aminomalonyltransferase [Escherichia coli IHE3034], encoded by clbG (Q0P7J7)
   follows step 14, 9
6. myristoyl-D-asparaginyl-butan-2-aminyl-malonyl-1-aminocyclopropane-1-carboxyl-acetyl-glycyl-[ClbJ non-ribosomal peptide synthase] + H2O => myristoyl-D-asparaginyl-butan-2-aminyl-malonyl-1-aminocyclopropane-1-carboxyl-acetyl-glycine + a holo [ClbJ non-ribosomal peptide synthase] + H+ (RXN-21121)
   enzyme: colibactin biosynthesis thioesterase [Escherichia coli IHE3034], encoded by clbQ (Q0P7K7)
   follows step 20
7. myristoyl-D-asparaginyl-butan-2-aminyl-malonyl-1-aminocyclopropane-1-carboxyl-acetyl-glycine + H2O => myristoyl-D-asparaginyl-butan-2-aminyl-malonyl-1-aminocyclopropane-1-carboxyl-acetate + glycine (RXN-21122)
   enzyme: colibactin biosynthesis amidase ClbL [Escherichia coli IHE3034], encoded by clbL (Q0P7K2)
8. myristoyl-D-asparaginyl-butan-2-aminyl-malonyl-1-aminocyclopropane-1-carboxyl-acetate + C14-N-but-mal-Cyc-Ac-G-C-G-C-G-ClbO-PKS + 2 H+ => precolibactin 1491 + CO2 + ClbO-PKS (RXN-21131)
   enzyme: colibactin biosynthesis amidase ClbL [Escherichia coli IHE3034], encoded by clbL (Q0P7K2)
   follows step 10
9. [ClbG aminomalonyltransferase]-aminomalonyl-L-serine + ClbO-PKS => aminomalonyl-[ClbO polyketide synthase] + a [ClbG aminomalonyltransferase]-L-serine (RXN-21129)
   enzyme: aminomalonyl-[peptidyl-carrier protein] aminomalonyltransferase [Escherichia coli IHE3034], encoded by clbO (Q0P7K5)
   follows step 5
10. myristoyl-D-asparaginyl-butan-2-aminyl-malonyl-1-aminocyclopropane-1-carboxyl-acetyl-aminomethyl-1,3-thiazole-4-carboxy-2-(aminomethyl)-1,3-thiazole-4-carboxyl-[ClbK polyketide synthase] + aminomalonyl-[ClbO polyketide synthase] => C14-N-but-mal-Cyc-Ac-G-C-G-C-G-ClbO-PKS + a holo [ClbK polyketide synthase] + CO2 (RXN-21130)
   enzyme: colibactin polyketide synthase ClbO [Escherichia coli IHE3034], encoded by clbO (Q0P7K5)
   follows step 13
11. L-cysteine + ATP + H+ => (L-cysteinyl)adenylate + diphosphate (RXN-11115)
   enzyme: L-cysteine adenylase [Escherichia coli IHE3034], encoded by clbJ (Q0P7K0), clbK (Q0P7K1)
   enzyme: L-cysteine adenylase [Vibrio anguillarum serovar O1], encoded by angR (Q6W4T3)
   enzyme: L-cysteine adenylase [Pseudomonas aeruginosa], encoded by pchE (Q9RFM8)
12. (L-cysteinyl)adenylate + a holo [ClbK polyketide synthase] => L-cysteinyl-[ClbK polyketide synthase] + AMP + H+ (RXN-21127)
   enzyme: colibactin hybrid non-ribosomal peptide synthetase/polyketide synthase ClbK [Escherichia coli IHE3034], encoded by clbK (Q0P7K1)
   follows step 13, 10
13. myristoyl-D-asparaginyl-butan-2-aminyl-malonyl-1-aminocyclopropane-1-carboxyl-acetyl-aminomethyl-1,3-thiazole-4-carboxy-glycyl-[ClbK polyketide synthase] + L-cysteinyl-[ClbK polyketide synthase] + NADP+ => myristoyl-D-asparaginyl-butan-2-aminyl-malonyl-1-aminocyclopropane-1-carboxyl-acetyl-aminomethyl-1,3-thiazole-4-carboxy-2-(aminomethyl)-1,3-thiazole-4-carboxyl-[ClbK polyketide synthase] + a holo [ClbK polyketide synthase] + H2O + NADPH + 2 H+ (RXN-21128)
   enzyme: colibactin hybrid non-ribosomal peptide synthetase/type I polyketide synthase ClbK [Escherichia coli IHE3034], encoded by clbK (Q0P7K1)
   follows step 15
14. [ClbG aminomalonyltransferase]-aminomalonyl-L-serine + a holo [ClbK polyketide synthase] => aminomalonyl-[ClbK polyketide synthase] + a [ClbG aminomalonyltransferase]-L-serine (RXN-21125)
   enzyme: aminomalonyl-[peptidyl-carrier protein] aminomalonyltransferase [Escherichia coli IHE3034], encoded by clbK (Q0P7K1)
   follows step 10, 5
15. myristoyl-D-asparaginyl-butan-2-aminyl-malonyl-1-aminocyclopropane-1-carboxyl-acetyl-aminomethyl-4,5-dihydro-1,3-thiazole-4-carboxyl-[ClbJ non-ribosomal peptide synthase] + aminomalonyl-[ClbK polyketide synthase] + NADP+ => myristoyl-D-asparaginyl-butan-2-aminyl-malonyl-1-aminocyclopropane-1-carboxyl-acetyl-aminomethyl-1,3-thiazole-4-carboxy-glycyl-[ClbK polyketide synthase] + a holo [ClbJ non-ribosomal peptide synthase] + CO2 + NADPH + H+ (RXN-21126)
   enzyme: colibactin hybrid non-ribosomal peptide synthetase/type I polyketide synthase ClbK [Escherichia coli IHE3034], encoded by clbK (Q0P7K1)
   follows step 17
16. (L-cysteinyl)adenylate + a holo [ClbJ non-ribosomal peptide synthase] => L-cysteinyl-[ClbJ non-ribosomal peptide synthase] + AMP + H+ (RXN-21118)
   enzyme: colibactin non-ribosomal peptide synthetase ClbJ [Escherichia coli IHE3034], encoded by clbJ (Q0P7K0)
   follows step 17, 11, 6
17. myristoyl-D-asparaginyl-butan-2-aminyl-malonyl-1-aminocyclopropane-1-carboxyl-acetyl-glycyl-[ClbJ non-ribosomal peptide synthase] + L-cysteinyl-[ClbJ non-ribosomal peptide synthase] => myristoyl-D-asparaginyl-butan-2-aminyl-malonyl-1-aminocyclopropane-1-carboxyl-acetyl-aminomethyl-4,5-dihydro-1,3-thiazole-4-carboxyl-[ClbJ non-ribosomal peptide synthase] + a holo [ClbJ non-ribosomal peptide synthase] + H2O + H+ (RXN-21120)
   enzyme: colibactin non-ribosomal peptide synthetase ClbJ [Escherichia coli IHE3034], encoded by clbJ (Q0P7K0)
   follows step 20
18. glycine + ATP => (glycyl)adenylate + diphosphate (RXN-9376)
   enzyme: holo-[DhbF non-ribosomal peptide synthase] [Bacillus subtilis], encoded by dhbF
   enzyme: holo-[DhbF non-ribosomal peptide synthase] [Escherichia coli IHE3034], encoded by clbJ (Q0P7K0)
   follows step 7
19. (glycyl)adenylate + a holo [ClbJ non-ribosomal peptide synthase] => glycyl-[ClbJ non-ribosomal peptide synthase] + AMP + H+ (RXN-21117)
   enzyme: colibactin non-ribosomal peptide synthetase ClbJ [Escherichia coli IHE3034], encoded by clbJ (Q0P7K0)
   follows step 17, 6, 15
20. myristoyl-D-asparaginyl-butan-2-aminyl-malonyl-1-aminocyclopropane-1-carboxyl-acetyl-[ClbI polyketide synthase] + glycyl-[ClbJ non-ribosomal peptide synthase] => myristoyl-D-asparaginyl-butan-2-aminyl-malonyl-1-aminocyclopropane-1-carboxyl-acetyl-glycyl-[ClbJ non-ribosomal peptide synthase] + a holo [ClbI polyketide synthase] (RXN-21119)
   enzyme: colibactin non-ribosomal peptide synthetase ClbJ [Escherichia coli IHE3034], encoded by clbJ (Q0P7K0)
   follows step 22
21. myristoyl-D-asparaginyl-butan-2-aminyl-malonyl-SAM-[ClbH non-ribosomal peptide synthase] => myristoyl-D-asparaginyl-butan-2-aminyl-malonyl-1-aminocyclopropane-1-carboxyl-[ClbH non-ribosomal peptide synthase] + S-methyl-5'-thioadenosine + H+ (RXN-21115)
   enzyme: colibactin cyclopropyl synthase [Escherichia coli IHE3034], encoded by clbI (Q0P7J9)
   follows step 27
22. myristoyl-D-asparaginyl-butan-2-aminyl-malonyl-1-aminocyclopropane-1-carboxyl-[ClbH non-ribosomal peptide synthase] + malonyl-CoA + a holo [ClbI polyketide synthase] + H+ => myristoyl-D-asparaginyl-butan-2-aminyl-malonyl-1-aminocyclopropane-1-carboxyl-acetyl-[ClbI polyketide synthase] + a holo [ClbH non-ribosomal peptide synthase] + CO2 + coenzyme A (RXN-21116)
   enzyme: colibactin polyketide synthase ClbI [Escherichia coli IHE3034], encoded by clbI (Q0P7J9)
   follows step 20
23. S-adenosyl-L-methionine + ATP + H+ => (S-adenosyl-L-methionyl)adenylate + diphosphate (EC 2.7.7.-; RXN-21110)
   enzyme: colibactin non-ribosomal peptide synthetase ClbH [Escherichia coli IHE3034], encoded by clbH (Q0P7J8)
24. (S-adenosyl-L-methionyl)adenylate + a holo [ClbH non-ribosomal peptide synthase] => S-adenosyl-L-methionyl-[ClbH non-ribosomal peptide synthase] + AMP + H+ (RXN-21111)
   enzyme: colibactin non-ribosomal peptide synthetase ClbH [Escherichia coli IHE3034], encoded by clbH (Q0P7J8)
   follows step 22
25. malonyl-CoA + myristoyl-D-asparaginyl-L-alanyl-[ClbB polyketide synthase] + 2 NADPH + 3 H+ => myristoyl-D-asparaginyl-butan-2-aminyl-acetyl-[ClbB polyketide synthase] + coenzyme A + CO2 + H2O + 2 NADP+ (RXN-21108)
   enzyme: colibactin hybrid non-ribosomal peptide synthetase/type I polyketide synthase ClbB [Escherichia coli IHE3034], encoded by clbB (Q0P7J2)
   follows step 33
26. a holo [ClbC polyketide synthase] + myristoyl-D-asparaginyl-butan-2-aminyl-acetyl-[ClbB polyketide synthase] + malonyl-CoA + H+ => myristoyl-D-asparaginyl-butan-2-aminyl-malonyl-[ClbC polyketide synthase] + a holo [ClbB polyketide synthase] + CO2 + coenzyme A (RXN-21114)
   enzyme: colibactin polyketide synthase ClbC [Escherichia coli IHE3034], encoded by clbC (Q0P7J3)
27. myristoyl-D-asparaginyl-butan-2-aminyl-malonyl-[ClbC polyketide synthase] + S-adenosyl-L-methionyl-[ClbH non-ribosomal peptide synthase] => myristoyl-D-asparaginyl-butan-2-aminyl-malonyl-SAM-[ClbH non-ribosomal peptide synthase] + a holo [ClbB polyketide synthase] + H+ (RXN-21112)
   enzyme: colibactin non-ribosomal peptide synthetase ClbH [Escherichia coli IHE3034], encoded by clbH (Q0P7J8)
   follows step 24
28. L-alanine + ATP + H+ => (L-alanyl)adenylate + diphosphate (RXN-17190)
   enzyme: L-alanine adenylyltransferase [Kitasatospora phosalacinea], encoded by phsB (A0A0M3WP24)
29. (L-alanyl)adenylate + a holo [ClbB polyketide synthase] => an L-alanyl-[ClbB polyketide synthase] + AMP + H+ (RXN-21106)
   enzyme: colibactin hybrid non-ribosomal peptide synthetase/type I polyketide synthase ClbB [Escherichia coli IHE3034], encoded by clbB (Q0P7J2)
   follows step 27, 26
30. L-asparagine + ATP + H+ => (L-asparaginyl)adenylate + diphosphate (RXN-21104)
   enzyme: colibactin non-ribosomal peptide synthase ClbN [Escherichia coli IHE3034], encoded by clbN (Q0P7K4)
31. (L-asparaginyl)adenylate + a holo [ClbN polyketide synthase] => L-asparaginyl-[ClbN polyketide synthase] + AMP + H+ (RXN-21105)
   enzyme: colibactin non-ribosomal peptide synthase ClbN [Escherichia coli IHE3034], encoded by clbN (Q0P7K4)
   follows step 33
32. myristoyl-CoA + L-asparaginyl-[ClbN polyketide synthase] => myristoyl-D-asparaginyl-[ClbN polyketide synthase] + coenzyme A + H+ (RXN-21109)
   enzyme: myristoyl-CoA:L-asparaginyl-[L-asparaginyl-carrier protein] myristoyltranferase [Escherichia coli IHE3034], encoded by clbN (Q0P7K4)
33. myristoyl-D-asparaginyl-[ClbN polyketide synthase] + an L-alanyl-[ClbB polyketide synthase] => myristoyl-D-asparaginyl-L-alanyl-[ClbB polyketide synthase] + a holo [ClbN polyketide synthase] + H+ (RXN-21107)
   enzyme: colibactin hybrid non-ribosomal peptide synthetase/type I polyketide synthase ClbB [Escherichia coli IHE3034], encoded by clbB (Q0P7J2)
   follows step 29
34. precolibactin 1491 + Na+ [out] => precolibactin 1491 [out] + Na+ (TRANS-RXN-393)
   enzyme: precolibactin:Na+ antiport, gene not recorded
   follows step 8
35. precolibactin 1491 + 2 H2O => unstable precolibactin intermediate + 2 N-myristoyl-D-asparagine (RXN-21152)
   enzyme: colibactin serine protease ClbP [Escherichia coli IHE3034], encoded by clbP (Q0P7K6); located in inner membrane (sensu Gram-negative Bacteria)
   follows step 8
36. unstable precolibactin intermediate => precolibactin 16a + 4 H2O + 2 H+ (RXN-21153; spontaneous)
   enzyme: enzyme [Escherichia coli IHE3034], encoded by clbP (Q0P7K6); located in inner membrane (sensu Gram-negative Bacteria)
37. precolibactin 16a + an oxidized unknown electron carrier => precolibactin 16b + a reduced unknown electron carrier + H+ (RXN-21102)
   no enzyme is linked to this step in the database
38. precolibactin 16b + H2O + H+ => colibactin + ammonium (RXN-21101; spontaneous)

Genes (19): Ava_3855, clbD, clbF, clbG, clbQ, clbL, clbO, clbJ, angR, pchE, clbK, dhbF, clbI, clbH, clbB, clbC, phsB, clbN, clbP
